Automatic matches of the figure's words to Homo sapiens gene names (unchecked): LPA, PC, ACY1, FAS

Caption: —Comparison of lipid biosynthetic pathways in plastids (top) and cyanobacteria (bottom). All enzymes are color-coded: blue, cyanobacterial or prokaryotic enzymes; green, plastid-localized enzymes; red, ER-localized enzymes. The latter two categories of enzymes are eukaryotic enzymes (of eukaryotic origin), except the TGD complex components that are of cyanobacterial origin (see, e.g., ). In plants and green algae, stearoyl-ACP desaturase (FAB2) catalyzes the conversion of 18:0 to 18:1 within the plastid, whereas in red algae, this enzyme is not present, and the final product of fatty acid synthesis within the plastid is 18:0. The C18 acids are transported out of the plastids and used to synthesize the 1-C18-2-C18 lipids in the ER. Desaturation occurs on these lipids, but this is not shown explicitly. The PA or DAG portion of phosphatidylcholine comes back to the plastids and used for the synthesis of the galactolipids. The pathway via ER is a very simplified sketch, because it is not the main topic of this study. Within the plastids (plastid pathway), the 1-C18-2-C16 lipids (sometimes called “prokaryotic lipids”) are synthesized by ATS1 and ATS2, which are not of cyanobacterial origin. MGDG is synthesized by galactosylation of DAG catalyzed by MGD1, and DGDG by galactosylation of MGDG catalyzed by DGD1. In the red algae, C. merolae and Galdieria sulphuraria, the last step is catalyzed by DgdA (or Ycf82), a cyanobacterial enzyme encoded by the plastid genome. Other red algae possess DGD1 but not DgdA. In cyanobacteria, MGDG is synthesized by the epimerization (catalyzed by MgdE) of GlcDG, which is synthesized by the glucosylation of DAG catalyzed by MgdA. DgdA is the sole enzyme catalyzing the production of DGDG in cyanobacteria. ACP, acyl carrier protein; CoA, coenzyme A; FAS, fatty acid synthase; GlcDG, monoglucosyl diacylglycerol; UDP-glc, uridine diphosphate glucose; UDP-gal, uridine diphosphate galactose.
Paper: “Prokaryotic Pathway” Is Not Prokaryotic: Noncyanobacterial Origin of the Chloroplast Lipid Biosynthetic Pathway Revealed by Comprehensive Phylogenomic Analysis. Naoki Sato, et al. Genome Biol Evol. 2017 Nov;9(11):3162-3178. PMC5716074, Fig . 7
Pathway figure: “Prokaryotic Pathway” Is Not Prokaryotic: Noncyanobacterial Origin of the Chloroplast Lipid Biosynthetic Pathway Revealed by Comprehensive Phylogenomic Analysis
